MNXR202578: reaction in the MetaNetX namespace

Reaction: NADH + H(+) + 3-hydroxypyruvate + NH4(+) = D-serine + NAD(+) + H2O
Mass and charge balanced.
Compounds:
- NADH (MNXM10; chebi:57945), C21H27N7O14P2, charge -2, SMILES NC(=O)C1=CN([C@@H]2O[C@H](COP(=O)([O-])OP(=O)([O-])OC[C@H]3O[C@@H](N4C=NC5=C4N=CN=C5N)[C@H](O)[C@@H]3O)[C@@H](O)[C@H]2O)C=CC1
- H(+) (MNXM1; mnx:PROTON), H, charge 1, SMILES [H+]
- 3-hydroxypyruvate (MNXM392; chebi:17180), C3H3O4, charge -1, SMILES O=C([O-])C(=O)CO
- NH4(+) (MNXM729302; chebi:28938), H4N, charge 1, SMILES [H][N+]([H])([H])[H]
- D-serine (MNXM694; chebi:35247), C3H7NO3, charge 0, SMILES [NH3+][C@H](CO)C(=O)[O-]
- NAD(+) (MNXM8; chebi:57540), C21H26N7O14P2, charge -1, SMILES NC(=O)C1=CC=C[N+]([C@@H]2O[C@H](COP(=O)([O-])OP(=O)([O-])OC[C@H]3O[C@@H](N4C=NC5=C4N=CN=C5N)[C@H](O)[C@@H]3O)[C@@H](O)[C@H]2O)=C1
- H2O (WATER; mnx:WATER), H2O, charge 0, SMILES [H]O[H]

The same reaction in each source database:
- Rhea 77027: D-serine + NAD(+) + H2O = 3-hydroxypyruvate + NH4(+) + NADH + H(+)
